Effects of DUSP5 deletion on oncogenic signalling through the Ras-ERK pathway may depend on the nature of the driving oncogene
Dual-specificity MAP kinase phosphatases in health and disease. Ole-Morten Seternes, et al. Biochim Biophys Acta Mol Cell Res. 2019 Jan;1866(1):124-143. PMC6227380, Fig. 4

The effects of DUSP5 deletion on oncogenic signalling through the Ras-ERK pathway may depend on the nature of the driving oncogene. Deletion of DUSP5 in cells harbouring mutant HrasQ61L causes elevated nuclear ERK activity. This is associated with changes in gene expression and an increased susceptibility to Hras-driven skin carcinogenesis identifying DUSP5 as a tumour suppressor. In contrast, in MEFs expressing mutant BrafV600E deletion of DUSP5 causes a much stronger ERK activation that is associated with senescence, growth arrest and suppression of cell transformation indicating that in cancers driven by activated Braf DUSP5 may be essential for cancer cell survival.
